PKF118-310
Homo sapiens, Comparative Toxicogenomics Database, MeSH C548732

PKF118-310 results in decreased expression of protein:
- CCND1 (PMID 14749129)

Interactions in context:
- PKF118-310 inhibits the reaction [CTNNB1 protein binds to TCF4 protein] (PMID 14749129)

Effects on cell and tissue processes:
- PKF118-310 results in decreased cellular metabolic process, in HCT116 Cells (PMID 14749129)
- PKF118-310 results in decreased cellular metabolic process, in HT29 Cells (PMID 14749129)
- PKF118-310 results in decreased cellular metabolic process, in PC-3 Cells (PMID 14749129)
- PKF118-310 results in decreased cellular metabolic process, in Prostate, Cell Line, Tumor (PMID 14749129)
